TXLNB
Organism: Homo sapiens
Identifier: Q8N3L3
Protein name: Beta-taxilin

Regulation collected from pathway and interaction resources:
- AR (Androgen receptor) regulates transcription of TXLNB [HTRIdb; PMID 20610535]
- FOXP3 (Forkhead box protein P3) regulates transcription of TXLNB [HTRIdb; PMID 20554955]
- Binding partners, no direction known: CCDC196 [HuRI, IntAct; PMID 25416956, 32296183]; CCHCR1 [HuRI, IntAct; PMID 25416956, 32296183]; CEP63 [HINT, HuRI, IntAct; PMID 33961781, 25416956]; CEP70 [HuRI, IntAct; PMID 25416956, 31515488, 32296183]; DTNBP1 [HINT, IntAct; PMID 33961781, 25416956]; DYDC1 [HuRI, IntAct; PMID 25416956, 32296183]; KRT15 [HuRI, IntAct; PMID 25416956, 32296183]; KRT38 [HuRI, IntAct; PMID 25416956, 29892012, 31515488, 32296183]; LURAP1 [HINT, HuRI, IntAct; PMID 33961781, 25416956, 31515488, 32296183]; MBIP [HuRI, IntAct; PMID 31515488, 32296183]; MED4 [HINT, HuRI, IntAct; PMID 33961781, 32296183]; NMI [HuRI, IntAct; PMID 25416956, 32296183]; STX1A [BioGRID, HINT, HPRD, Lit-BM-17; PMID 15184072, 24722188]; TXLNA [HINT, HuRI, InnateDB, IntAct; PMID 21903422, 33961781, 25416956, 32296183]; USHBP1 [HuRI, IntAct; PMID 25416956, 32296183]; VIM [HuRI, IntAct; PMID 25416956, 32296183]

Intercellular roles and location: intracellular